Organism: Escherichia coli K-12 MG1655
EC: 2.7.8.5
Location: Cell inner membrane; Multi-pass membrane protein
General function: Involved in phosphotransferase activity, for other substituted phosphate groups
Specific function: This protein catalyzes the committed step to the synthesis of the acidic phospholipids

## Pathways
phospholipid biosynthesis CL(15:0cyclo/15:0cyclo/15:0cyclo/18:1(9Z)) (PW001064); phospholipid biosynthesis CL(15:0cyclo/15:0cyclo/15:0cyclo/19:0cycv8c) (PW001065); phospholipid biosynthesis CL(15:0cyclo/15:0cyclo/18:1(9Z)/15:0cyclo) (PW001082); phospholipid biosynthesis (CL(10:0(3-OH)/10:0/10:0(3-OH)/10:0)) (PW001899); phospholipid biosynthesis (CL(10:0(3-OH)/12:0(3-OH)/10:0(3-OH)/12:0(3-OH))) (PW001900); phospholipid biosynthesis (CL(10:0(3-OH)/12:0/10:0(3-OH)/12:0)) (PW001901); phospholipid biosynthesis (CL(10:0(3-OH)/15:0cyclo/10:0(3-OH)/15:0cyclo)) (PW001902); phospholipid biosynthesis (CL(10:0(3-OH)/16:0/10:0(3-OH)/16:0)) (PW001904); phospholipid biosynthesis (CL(10:0(3-OH)/16:1(9Z)/10:0(3-OH)/16:1(9Z))) (PW001903); phospholipid biosynthesis (CL(10:0(3-OH)/17:0cycw7c/10:0(3-OH)/17:0cycw7c)) (PW001906); phospholipid biosynthesis (CL(10:0(3-OH)/17:0cycw7c/14:0/14:0)) (PW001907); phospholipid biosynthesis (CL(10:0(3-OH)/19:0cycv8c/10:0(3-OH)/19:0cycv8c)) (PW001908); phospholipid biosynthesis (CL(10:0(3-OH)/19:iso/10:0(3-OH)/19:iso)) (PW001909); phospholipid biosynthesis (CL(10:0/10:0(3-OH)/10:0/10:0(3-OH))) (PW001910); phospholipid biosynthesis (CL(10:0/12:0(3-OH)/10:0/12:0(3-OH))) (PW001911); phospholipid biosynthesis (CL(10:0/17:0cycw7c/14:0/14:0)) (PW001912); phospholipid biosynthesis (CL(12:0(3-OH)/10:0(3-OH)/12:0(3-OH)/10:0(3-OH))) (PW001913); phospholipid biosynthesis (CL(12:0(3-OH)/10:0/12:0(3-OH)/10:0)) (PW001914); phospholipid biosynthesis (CL(12:0(3-OH)/12:0(3-OH)/12:0/12:0)) (PW001915); phospholipid biosynthesis (CL(12:0(3-OH)/14:0(3-OH)/12:0(3-OH)/14:0(3-OH))) (PW001918); phospholipid biosynthesis (CL(12:0(3-OH)/14:0/12:0(3-OH)/14:0)) (PW001919); phospholipid biosynthesis (CL(12:0(3-OH)/15:0/12:0(3-OH)/15:0)) (PW001920); phospholipid biosynthesis (CL(12:0(3-OH)/15:0cyclo/12:0(3-OH)/15:0cyclo)) (PW001921); phospholipid biosynthesis (CL(12:0(3-OH)/17:0cycw7c/12:0(3-OH)/17:0cycw7c)) (PW001922); phospholipid biosynthesis (CL(12:0(3-OH)/18:1(9Z)/12:0(3-OH)/18:1(9Z))) (PW001924); phospholipid biosynthesis (CL(12:0(3-OH)/19:0cycv8c/12:0(3-OH)/19:0cycv8c)) (PW001925); phospholipid biosynthesis (CL(12:0(3-OH)/19:iso/12:0(3-OH)/19:iso)) (PW001926); phospholipid biosynthesis (CL(12:0/10:0(3-OH)/12:0/10:0(3-OH))) (PW001928); phospholipid biosynthesis (CL(12:0/12:0/12:0/12:0)) (PW001930); phospholipid biosynthesis (CL(12:0/14:0(3-OH)/12:0/14:0(3-OH))) (PW001931); phospholipid biosynthesis (CL(12:0/19:iso/12:0/19:iso)) (PW001933); phospholipid biosynthesis (CL(14:0(3-OH)/12:0(3-OH)/14:0(3-OH)/12:0(3-OH))) (PW001934); phospholipid biosynthesis (CL(14:0(3-OH)/12:0/14:0(3-OH)/12:0)) (PW001935); phospholipid biosynthesis (CL(14:0(3-OH)/16:1(9Z)/14:0(3-OH)/16:1(9Z))) (PW001939); phospholipid biosynthesis (CL(14:0(3-OH)/17:0cycw7c/14:0(3-OH)/17:0cycw7c)) (PW001941); phospholipid biosynthesis (CL(14:0/12:0(3-OH)/14:0/12:0(3-OH))) (PW001943); phospholipid biosynthesis (CL(14:0/15:0cyclo/17:0cycw7c/14:0) (PW001030); phospholipid biosynthesis (CL(15:0/10:0(3-OH)/15:0/10:0(3-OH))) (PW001945); phospholipid biosynthesis (CL(15:0/12:0(3-OH)/15:0/12:0(3-OH))) (PW001946); phospholipid biosynthesis (CL(15:0cyclo/10:0(3-OH)/15:0cyclo/10:0(3-OH))) (PW001948); phospholipid biosynthesis (CL(15:0cyclo/15:0cyclo/15:0cyclo/15:0cyclo)) (PW002015); phospholipid biosynthesis (CL(15:0cyclo/15:0cyclo/18:1(9Z)/16:0)) (PW001713); phospholipid biosynthesis (CL(15:0cyclo/15:0cyclo/18:1(9Z)/16:0)) 1442599180 (PW002016); phospholipid biosynthesis (CL(15:0cyclo/16:0/19:0cycv8c/15:0cyclo)) (PW001114); phospholipid biosynthesis (CL(16:0/10:0(3-OH)/16:0/10:0(3-OH))) (PW001949); phospholipid biosynthesis (CL(16:0/14:0(3-OH)/16:0/14:0(3-OH))) (PW001951); phospholipid biosynthesis (CL(16:0/16:0/16:0/16:0)) (PW002010); phospholipid biosynthesis (CL(16:1(9Z)/10:0/14:0/14:0)) (PW001954); phospholipid biosynthesis (CL(16:1(9Z)/12:0/12:0/12:0)) (PW001955); phospholipid biosynthesis (CL(16:1(9Z)/14:0(3-OH)/16:1(9Z)/14:0(3-OH))) (PW001958); phospholipid biosynthesis (CL(16:1(9Z)/17:0cycw7c/14:0/17:0cycw7c)) (PW001959); phospholipid biosynthesis (CL(16:1(9Z)/19:0cycv8c/16:1(9Z)/19:0cycv8c)) (PW002017); phospholipid biosynthesis (CL(17:0cycw7c/10:0(3-OH)/17:0cycw7c/10:0(3-OH))) (PW001967); phospholipid biosynthesis (CL(17:0cycw7c/12:0(3-OH)/12:0/12:0)) (PW001969); phospholipid biosynthesis (CL(17:0cycw7c/12:0(3-OH)/17:0cycw7c/12:0(3-OH))) (PW001970); phospholipid biosynthesis (CL(17:0cycw7c/16:1(9Z)/14:0/17:0cycw7c)) (PW001692); phospholipid biosynthesis (CL(17:0cycw7c/16:1(9Z)/16:1(9Z)/14:0)) (PW001694); phospholipid biosynthesis (CL(17:0cycw7c/16:1(9Z)/17:0cycw7c/14:0)) (PW001695); phospholipid biosynthesis (CL(17:0cycw7c/16:1(9Z)/17:0cycw7c/16:1(9Z))) (PW001696); phospholipid biosynthesis (CL(17:0cycw7c/16:1(9Z)/17:0cycw7c/17:0cycw7c)) (PW001697); phospholipid biosynthesis (CL(17:0cycw7c/16:1(9Z)/17:0cycw7c/18:1(9Z))) (PW001698); phospholipid biosynthesis (CL(17:0cycw7c/16:1(9Z)/17:0cycw7c/19:0cycv8c)) (PW001699); phospholipid biosynthesis (CL(17:0cycw7c/16:1(9Z)/18:1(9Z)/17:0cycw7c)) (PW001700); phospholipid biosynthesis (CL(17:0cycw7c/16:1(9Z)/19:0cycv8c/17:0cycw7c)) (PW001701); phospholipid biosynthesis (CL(17:0cycw7c/17:0cycw7c/14:0/15:0cyclo)) (PW001702); phospholipid biosynthesis (CL(17:0cycw7c/17:0cycw7c/14:0/16:0)) (PW001703); phospholipid biosynthesis (CL(17:0cycw7c/17:0cycw7c/14:0/16:1(9Z))) (PW001704); phospholipid biosynthesis (CL(17:0cycw7c/17:0cycw7c/14:0/17:0cycw7c)) (PW001705); phospholipid biosynthesis (CL(17:0cycw7c/17:0cycw7c/14:0/18:1(9Z))) (PW001706); phospholipid biosynthesis (CL(17:0cycw7c/17:0cycw7c/14:0/19:0cycv8c)) (PW001707); phospholipid biosynthesis (CL(17:0cycw7c/17:0cycw7c/17:0cycw7c/14:0)) (PW001708); phospholipid biosynthesis (CL(17:0cycw7c/17:0cycw7c/17:0cycw7c/17:0cycw7c)) (PW001709); phospholipid biosynthesis (CL(17:0cycw7c/18:1(9Z)/14:0/14:0)) (PW001710); phospholipid biosynthesis (CL(17:0cycw7c/18:1(9Z)/14:0/17:0cycw7c)) (PW001711); phospholipid biosynthesis (CL(17:0cycw7c/18:1(9Z)/14:0/18:1(9Z))) (PW001712); phospholipid biosynthesis (CL(17:0cycw7c/18:1(9Z)/17:0cycw7c/14:0)) (PW001464); phospholipid biosynthesis (CL(17:0cycw7c/18:1(9Z)/17:0cycw7c/17:0cycw7c)) (PW001465); phospholipid biosynthesis (CL(17:0cycw7c/18:1(9Z)/17:0cycw7c/18:1(9Z))) (PW001466); phospholipid biosynthesis (CL(17:0cycw7c/18:1(9Z)/17:0cycw7c/19:0cycv8c)) (PW001467); phospholipid biosynthesis (CL(17:0cycw7c/18:1(9Z)/18:1(9Z)/14:0)) (PW001473); phospholipid biosynthesis (CL(17:0cycw7c/18:1(9Z)/19:0cycv8c/17:0cycw7c)) (PW001474); phospholipid biosynthesis (CL(17:0cycw7c/19:0cycv8c/14:0/14:0)) (PW001475); phospholipid biosynthesis (CL(17:0cycw7c/19:0cycv8c/14:0/17:0cycw7c)) (PW001476); phospholipid biosynthesis (CL(17:0cycw7c/19:0cycv8c/14:0/19:0cycv8c)) (PW001482); phospholipid biosynthesis (CL(17:0cycw7c/19:0cycv8c/17:0cycw7c/14:0)) (PW001483); phospholipid biosynthesis (CL(17:0cycw7c/19:0cycv8c/17:0cycw7c/19:0cycv8c)) (PW001484); phospholipid biosynthesis (CL(17:0cycw7c/19:0cycv8c/19:0cycv8c/14:0)) (PW001485); phospholipid biosynthesis (CL(17:0cycw7c/19:iso/17:0cycw7c/19:iso)) (PW001973); phospholipid biosynthesis (CL(18:0/10:0/10:0/10:0)) (PW001974); phospholipid biosynthesis (CL(18:0/12:0/12:0/12:0)) (PW001975); phospholipid biosynthesis (CL(18:1(11Z)/19:0/18:1(11Z)/19:0)) (PW001980); phospholipid biosynthesis (CL(18:1(9Z)/12:0(3-OH)/18:1(9Z)/12:0(3-OH))) (PW001982); phospholipid biosynthesis (CL(18:1(9Z)/14:0/14:0/14:0)) (PW001493); phospholipid biosynthesis (CL(18:1(9Z)/14:0/14:0/17:0cycw7c)) (PW001492); phospholipid biosynthesis (CL(18:1(9Z)/14:0/14:0/18:1(9Z))) (PW001494); phospholipid biosynthesis (CL(18:1(9Z)/14:0/14:0/19:0cycv8c)) (PW001495); phospholipid biosynthesis (CL(18:1(9Z)/14:0/17:0cycw7c/14:0)) (PW001498); phospholipid biosynthesis (CL(18:1(9Z)/14:0/17:0cycw7c/17:0cycw7c)) (PW001499); phospholipid biosynthesis (CL(18:1(9Z)/14:0/18:1(9Z)/14:0)) (PW001500); phospholipid biosynthesis (CL(18:1(9Z)/14:0/19:0cycv8c/14:0)) (PW001502); phospholipid biosynthesis (CL(18:1(9Z)/14:0/19:0cycv8c/19:0cycv8c)) (PW001506); phospholipid biosynthesis (CL(18:1(9Z)/15:0cyclo/14:0/15:0cyclo) 5) (PW001717); phospholipid biosynthesis (CL(18:1(9Z)/15:0cyclo/14:0/15:0cyclo)) (PW001507); phospholipid biosynthesis (CL(18:1(9Z)/15:0cyclo/14:0/18:1(9Z))) (PW001514); phospholipid biosynthesis (CL(18:1(9Z)/15:0cyclo/15:0cyclo/14:0)) (PW001515); phospholipid biosynthesis (CL(18:1(9Z)/15:0cyclo/15:0cyclo/17:0cycw7c)) (PW001516); phospholipid biosynthesis (CL(18:1(9Z)/15:0cyclo/15:0cyclo/19:0cycv8c)) (PW001517); phospholipid biosynthesis (CL(18:1(9Z)/15:0cyclo/16:0/18:1(9Z))) (PW001518); phospholipid biosynthesis (CL(18:1(9Z)/15:0cyclo/16:1(9Z)/18:1(9Z))) (PW001519); phospholipid biosynthesis (CL(18:1(9Z)/15:0cyclo/17:0cycw7c/15:0cyclo)) (PW001527); phospholipid biosynthesis (CL(18:1(9Z)/15:0cyclo/17:0cycw7c/17:0cycw7c)) (PW001528); phospholipid biosynthesis (CL(18:1(9Z)/15:0cyclo/17:0cycw7c/18:1(9Z))) (PW001529); phospholipid biosynthesis (CL(18:1(9Z)/15:0cyclo/18:1(9Z)/14:0)) (PW001530); phospholipid biosynthesis (CL(18:1(9Z)/15:0cyclo/18:1(9Z)/15:0cyclo)) (PW001531); phospholipid biosynthesis (CL(18:1(9Z)/15:0cyclo/18:1(9Z)/16:0)) (PW001532); phospholipid biosynthesis (CL(18:1(9Z)/15:0cyclo/18:1(9Z)/16:1(9Z))) (PW001533); phospholipid biosynthesis (CL(18:1(9Z)/15:0cyclo/18:1(9Z)/17:0cycw7c)) (PW001534); phospholipid biosynthesis (CL(18:1(9Z)/15:0cyclo/18:1(9Z)/18:1(9Z))) (PW001540); phospholipid biosynthesis (CL(18:1(9Z)/15:0cyclo/18:1(9Z)/19:0cycv8c)) (PW001541); phospholipid biosynthesis (CL(18:1(9Z)/15:0cyclo/19:0cycv8c/15:0cyclo)) (PW001577); phospholipid biosynthesis (CL(18:1(9Z)/15:0cyclo/19:0cycv8c/18:1(9Z))) (PW001578); phospholipid biosynthesis (CL(18:1(9Z)/15:0cyclo/19:0cycv8c/19:0cycv8c)) (PW001579); phospholipid biosynthesis (CL(18:1(9Z)/16:0/14:0/14:0)) (PW001580); phospholipid biosynthesis (CL(18:1(9Z)/16:0/14:0/16:0)) (PW001581); phospholipid biosynthesis (CL(18:1(9Z)/16:0/14:0/18:1(9Z))) (PW001582); phospholipid biosynthesis (CL(18:1(9Z)/16:0/16:0/14:0)) (PW002011); phospholipid biosynthesis (CL(18:1(9Z)/16:0/16:0/17:0cycw7c)) (PW002012); phospholipid biosynthesis (CL(18:1(9Z)/16:0/16:0/19:0cycv8c)) (PW001583); phospholipid biosynthesis (CL(18:1(9Z)/16:0/16:1(9Z)/18:1(9Z))) (PW002013); phospholipid biosynthesis (CL(18:1(9Z)/16:0/17:0cycw7c/16:0)) (PW001584); phospholipid biosynthesis (CL(18:1(9Z)/16:0/17:0cycw7c/17:0cycw7c)) (PW001585); phospholipid biosynthesis (CL(18:1(9Z)/16:0/17:0cycw7c/18:1(9Z))) (PW001586); phospholipid biosynthesis (CL(18:1(9Z)/16:0/18:1(9Z)/14:0)) (PW001587); phospholipid biosynthesis (CL(18:1(9Z)/16:0/18:1(9Z)/16:0)) (PW001588); phospholipid biosynthesis (CL(18:1(9Z)/16:0/18:1(9Z)/16:1(9Z))) (PW001594); phospholipid biosynthesis (CL(18:1(9Z)/16:0/18:1(9Z)/17:0cycw7c)) (PW001595); phospholipid biosynthesis (CL(18:1(9Z)/16:0/18:1(9Z)/18:1(9Z))) (PW001596); phospholipid biosynthesis (CL(18:1(9Z)/16:0/18:1(9Z)/19:0cycv8c)) (PW001597); phospholipid biosynthesis (CL(18:1(9Z)/16:0/19:0cycv8c/16:0)) (PW001598); phospholipid biosynthesis (CL(18:1(9Z)/16:0/19:0cycv8c/18:1(9Z))) (PW001599); phospholipid biosynthesis (CL(18:1(9Z)/16:0/19:0cycv8c/19:0cycv8c)) (PW001600); phospholipid biosynthesis (CL(18:1(9Z)/16:1(9Z)/14:0/14:0)) (PW001601); phospholipid biosynthesis (CL(18:1(9Z)/16:1(9Z)/14:0/16:1(9Z))) (PW001607); phospholipid biosynthesis (CL(18:1(9Z)/16:1(9Z)/14:0/18:1(9Z))) (PW001608); phospholipid biosynthesis (CL(18:1(9Z)/16:1(9Z)/16:1(9Z)/14:0)) (PW001609); phospholipid biosynthesis (CL(18:1(9Z)/16:1(9Z)/16:1(9Z)/17:0cycw7c)) (PW001610); phospholipid biosynthesis (CL(18:1(9Z)/16:1(9Z)/16:1(9Z)/19:0cycv8c)) (PW001612); phospholipid biosynthesis (CL(18:1(9Z)/16:1(9Z)/17:0cycw7c/16:1(9Z))) (PW001613); phospholipid biosynthesis (CL(18:1(9Z)/16:1(9Z)/17:0cycw7c/17:0cycw7c)) (PW001618); phospholipid biosynthesis (CL(18:1(9Z)/16:1(9Z)/17:0cycw7c/18:1(9Z))) (PW001619); phospholipid biosynthesis (CL(18:1(9Z)/16:1(9Z)/18:1(9Z)/14:0)) (PW001620); phospholipid biosynthesis (CL(18:1(9Z)/16:1(9Z)/18:1(9Z)/16:1(9Z))) (PW001621); phospholipid biosynthesis (CL(18:1(9Z)/16:1(9Z)/18:1(9Z)/17:0cycw7c)) (PW002014); phospholipid biosynthesis (CL(18:1(9Z)/16:1(9Z)/18:1(9Z)/18:1(9Z))) (PW001622); phospholipid biosynthesis (CL(18:1(9Z)/16:1(9Z)/18:1(9Z)/19:0cycv8c)) (PW001623); phospholipid biosynthesis (CL(18:1(9Z)/16:1(9Z)/19:0cycv8c/16:1(9Z))) (PW001629); phospholipid biosynthesis (CL(18:1(9Z)/16:1(9Z)/19:0cycv8c/18:1(9Z))) (PW001630); phospholipid biosynthesis (CL(18:1(9Z)/16:1(9Z)/19:0cycv8c/19:0cycv8c)) (PW001632); phospholipid biosynthesis (CL(18:1(9Z)/17:0cycw7c/14:0/14:0)) (PW001633); phospholipid biosynthesis (CL(18:1(9Z)/17:0cycw7c/14:0/17:0cycw7c)) (PW001634); phospholipid biosynthesis (CL(18:1(9Z)/17:0cycw7c/14:0/18:1(9Z))) (PW001635); phospholipid biosynthesis (CL(18:1(9Z)/17:0cycw7c/17:0cycw7c/14:0)) (PW001638); phospholipid biosynthesis (CL(18:1(9Z)/17:0cycw7c/17:0cycw7c/17:0cycw7c)) (PW001640); phospholipid biosynthesis (CL(18:1(9Z)/17:0cycw7c/17:0cycw7c/18:1(9Z))) (PW001644); phospholipid biosynthesis (CL(18:1(9Z)/17:0cycw7c/17:0cycw7c/19:0cycv8c)) (PW001645); phospholipid biosynthesis (CL(18:1(9Z)/17:0cycw7c/18:1(9Z)/17:0cycw7c)) (PW001647); phospholipid biosynthesis (CL(18:1(9Z)/17:0cycw7c/19:0cycv8c/17:0cycw7c)) (PW001648); phospholipid biosynthesis (CL(18:1(9Z)/18:1(9Z)/14:0/14:0)) (PW001649); phospholipid biosynthesis (CL(18:1(9Z)/18:1(9Z)/14:0/15:0cyclo)) (PW001664); phospholipid biosynthesis (CL(18:1(9Z)/18:1(9Z)/14:0/16:0)) (PW001665); phospholipid biosynthesis (CL(18:1(9Z)/18:1(9Z)/14:0/16:1(9Z))) (PW001666); phospholipid biosynthesis (CL(18:1(9Z)/18:1(9Z)/14:0/17:0cycw7c)) (PW001667); phospholipid biosynthesis (CL(18:1(9Z)/18:1(9Z)/14:0/18:1(9Z))) (PW001668); phospholipid biosynthesis (CL(18:1(9Z)/18:1(9Z)/14:0/19:0cycv8c)) (PW001669); phospholipid biosynthesis (CL(18:1(9Z)/18:1(9Z)/17:0cycw7c/14:0)) (PW001670); phospholipid biosynthesis (CL(18:1(9Z)/18:1(9Z)/17:0cycw7c/15:0cyclo)) (PW001671); phospholipid biosynthesis (CL(18:1(9Z)/18:1(9Z)/17:0cycw7c/16:0)) (PW001672); phospholipid biosynthesis (CL(18:1(9Z)/18:1(9Z)/17:0cycw7c/16:1(9Z))) (PW001673); phospholipid biosynthesis (CL(18:1(9Z)/18:1(9Z)/17:0cycw7c/17:0cycw7c)) (PW001679); phospholipid biosynthesis (CL(18:1(9Z)/18:1(9Z)/17:0cycw7c/18:1(9Z))) (PW001680); phospholipid biosynthesis (CL(18:1(9Z)/18:1(9Z)/17:0cycw7c/19:0cycv8c)) (PW001685); phospholipid biosynthesis (CL(18:1(9Z)/18:1(9Z)/18:1(9Z)/14:0)) (PW001686); phospholipid biosynthesis (CL(18:1(9Z)/18:1(9Z)/18:1(9Z)/17:0cycw7c)) (PW001687); phospholipid biosynthesis (CL(18:1(9Z)/18:1(9Z)/18:1(9Z)/19:0cycv8c)) (PW001026); phospholipid biosynthesis (CL(18:1(9Z)/18:1(9Z)/18:1(9Z)/19:0cycv8c)) 1440195714 (PW001034); phospholipid biosynthesis (CL(18:1(9Z)/18:1(9Z)/18:1(9Z)/19:0cycv8c)) 2 (PW001186); phospholipid biosynthesis (CL(18:1(9Z)/18:1(9Z)/19:0cycv8c/14:0)) (PW001688); phospholipid biosynthesis (CL(18:1(9Z)/18:1(9Z)/19:0cycv8c/15:0cyclo)) (PW001185); phospholipid biosynthesis (CL(18:1(9Z)/18:1(9Z)/19:0cycv8c/16:0)) (PW001194); phospholipid biosynthesis (CL(18:1(9Z)/18:1(9Z)/19:0cycv8c/16:0)) 1442332377 (PW001956); phospholipid biosynthesis (CL(18:1(9Z)/18:1(9Z)/19:0cycv8c/16:1(9Z)) (PW001212); phospholipid biosynthesis (CL(18:1(9Z)/18:1(9Z)/19:0cycv8c/17:0cycw7c)) (PW001210); phospholipid biosynthesis (CL(18:1(9Z)/19:0cycv8c/14:0/14:0)) (PW001211); phospholipid biosynthesis (CL(18:1(9Z)/19:0cycv8c/14:0/18:1(9Z))) (PW001233); phospholipid biosynthesis (CL(18:1(9Z)/19:0cycv8c/14:0/19:0cycv8c)) (PW001234); phospholipid biosynthesis (CL(18:1(9Z)/19:0cycv8c/17:0cycw7c/17:0cycw7c)) (PW001240); phospholipid biosynthesis (CL(18:1(9Z)/19:0cycv8c/17:0cycw7c/18:1(9Z))) (PW001241); phospholipid biosynthesis (CL(18:1(9Z)/19:0cycv8c/18:1(9Z)/14:0)) (PW001244); phospholipid biosynthesis (CL(18:1(9Z)/19:0cycv8c/18:1(9Z)/17:0cycw7c)) (PW001248); phospholipid biosynthesis (CL(18:1(9Z)/19:0cycv8c/19:0cycv8c/14:0)) (PW001249); phospholipid biosynthesis (CL(18:1/18:1/18:1/18:1)) (PW001027); phospholipid biosynthesis (CL(19:0/16:1(9Z)/14:0/14:0)) (PW001983); phospholipid biosynthesis (CL(19:0/16:1(9Z)/16:0/16:0)) (PW001984); phospholipid biosynthesis (CL(19:0/16:1(9Z)/19:0/16:1(9Z))) (PW001985); phospholipid biosynthesis (CL(19:0/18:1(11Z)/14:0/14:0)) (PW001986); phospholipid biosynthesis (CL(19:0/18:1(11Z)/19:0/18:1(11Z))) (PW001987); phospholipid biosynthesis (CL(19:0/18:1(11Z)/19:0/19:0)) (PW001988); phospholipid biosynthesis (CL(19:0cycv8c/10:0(3-OH)/10:0/10:0)) (PW001989); phospholipid biosynthesis (CL(19:0cycv8c/10:0(3-OH)/19:0cycv8c/10:0(3-OH))) (PW001991); phospholipid biosynthesis (CL(19:0cycv8c/12:0(3-OH)/12:0/12:0)) (PW001992); phospholipid biosynthesis (CL(19:0cycv8c/12:0(3-OH)/19:0cycv8c/12:0(3-OH))) (PW001993); phospholipid biosynthesis (CL(19:0cycv8c/14:0/14:0/17:0cycw7c)) (PW001251); phospholipid biosynthesis (CL(19:0cycv8c/14:0/14:0/19:0cycv8c)) (PW001253); phospholipid biosynthesis (CL(19:0cycv8c/14:0/17:0cycw7c/14:0)) (PW001262); phospholipid biosynthesis (CL(19:0cycv8c/14:0/17:0cycw7c/17:0cycw7c)) (PW001263); phospholipid biosynthesis (CL(19:0cycv8c/14:0/19:0cycv8c/14:0)) (PW001275); phospholipid biosynthesis (CL(19:0cycv8c/15:0cyclo/14:0/15:0cyclo)) (PW001276); phospholipid biosynthesis (CL(19:0cycv8c/15:0cyclo/14:0/19:0cycv8c)) (PW001291); phospholipid biosynthesis (CL(19:0cycv8c/15:0cyclo/15:0cyclo/14:0)) (PW001292); phospholipid biosynthesis (CL(19:0cycv8c/15:0cyclo/15:0cyclo/17:0cycw7c)) (PW001298); phospholipid biosynthesis (CL(19:0cycv8c/15:0cyclo/16:0/19:0cycv8c)) (PW001299); phospholipid biosynthesis (CL(19:0cycv8c/15:0cyclo/16:1(9Z)/19:0cycv8c)) (PW001300); phospholipid biosynthesis (CL(19:0cycv8c/15:0cyclo/17:0cycw7c/15:0cyclo)) (PW001301); phospholipid biosynthesis (CL(19:0cycv8c/15:0cyclo/17:0cycw7c/17:0cycw7c)) (PW001302); phospholipid biosynthesis (CL(19:0cycv8c/15:0cyclo/18:1(9Z)/19:0cycv8c)) (PW001304); phospholipid biosynthesis (CL(19:0cycv8c/15:0cyclo/19:0cycv8c/14:0)) (PW001309); phospholipid biosynthesis (CL(19:0cycv8c/15:0cyclo/19:0cycv8c/15:0cyclo)) (PW001310); phospholipid biosynthesis (CL(19:0cycv8c/15:0cyclo/19:0cycv8c/16:0)) (PW001316); phospholipid biosynthesis (CL(19:0cycv8c/15:0cyclo/19:0cycv8c/16:1(9Z))) (PW001317); phospholipid biosynthesis (CL(19:0cycv8c/15:0cyclo/19:0cycv8c/18:1(9Z))) (PW001318); phospholipid biosynthesis (CL(19:0cycv8c/15:0cyclo/19:0cycv8c/19:0cycv8c)) (PW001319); phospholipid biosynthesis (CL(19:0cycv8c/16:0/14:0/14:0)) (PW001320); phospholipid biosynthesis (CL(19:0cycv8c/16:0/14:0/16:0)) (PW001321); phospholipid biosynthesis (CL(19:0cycv8c/16:0/14:0/19:0cycv8c)) (PW001322); phospholipid biosynthesis (CL(19:0cycv8c/16:0/16:0/14:0)) (PW001323); phospholipid biosynthesis (CL(19:0cycv8c/16:0/16:0/17:0cycw7c)) (PW001324); phospholipid biosynthesis (CL(19:0cycv8c/16:0/16:1(9Z)/19:0cycv8c)) (PW001326); phospholipid biosynthesis (CL(19:0cycv8c/16:0/17:0cycw7c/16:0)) (PW001331); phospholipid biosynthesis (CL(19:0cycv8c/16:0/17:0cycw7c/17:0cycw7c)) (PW001332); phospholipid biosynthesis (CL(19:0cycv8c/16:0/17:0cycw7c/19:0cycv8c)) (PW001333); phospholipid biosynthesis (CL(19:0cycv8c/16:0/18:1(9Z)/19:0cycv8c)) (PW001334); phospholipid biosynthesis (CL(19:0cycv8c/16:0/19:0cycv8c/14:0)) (PW001340); phospholipid biosynthesis (CL(19:0cycv8c/16:0/19:0cycv8c/16:1(9Z))) (PW001341); phospholipid biosynthesis (CL(19:0cycv8c/16:0/19:0cycv8c/17:0cycw7c)) (PW001372); phospholipid biosynthesis (CL(19:0cycv8c/16:0/19:0cycv8c/18:1(9Z))) (PW001373); phospholipid biosynthesis (CL(19:0cycv8c/16:1(9Z)/14:0/14:0)) (PW001374); phospholipid biosynthesis (CL(19:0cycv8c/16:1(9Z)/14:0/16:1(9Z))) (PW001375); phospholipid biosynthesis (CL(19:0cycv8c/16:1(9Z)/14:0/19:0cycv8c)) (PW001376); phospholipid biosynthesis (CL(19:0cycv8c/16:1(9Z)/16:1(9Z)/14:0)) (PW001377); phospholipid biosynthesis (CL(19:0cycv8c/16:1(9Z)/16:1(9Z)/17:0cycw7c)) (PW001383); phospholipid biosynthesis (CL(19:0cycv8c/16:1(9Z)/17:0cycw7c/16:1(9Z))) (PW001384); phospholipid biosynthesis (CL(19:0cycv8c/16:1(9Z)/17:0cycw7c/17:0cycw7c)) (PW001385); phospholipid biosynthesis (CL(19:0cycv8c/16:1(9Z)/17:0cycw7c/19:0cycv8c)) (PW001386); phospholipid biosynthesis (CL(19:0cycv8c/16:1(9Z)/18:1(9Z)/19:0cycv8c)) (PW001387); phospholipid biosynthesis (CL(19:0cycv8c/16:1(9Z)/19:0cycv8c/14:0)) (PW001388); phospholipid biosynthesis (CL(19:0cycv8c/16:1(9Z)/19:0cycv8c/16:1(9Z))) (PW001394); phospholipid biosynthesis (CL(19:0cycv8c/16:1(9Z)/19:0cycv8c/17:0cycw7c)) (PW001395); phospholipid biosynthesis (CL(19:0cycv8c/16:1(9Z)/19:0cycv8c/18:1(9Z))) (PW001396); phospholipid biosynthesis (CL(19:0cycv8c/17:0cycw7c/14:0/14:0)) (PW001397); phospholipid biosynthesis (CL(19:0cycv8c/17:0cycw7c/14:0/17:0cycw7c)) (PW001403); phospholipid biosynthesis (CL(19:0cycv8c/17:0cycw7c/14:0/19:0cycv8c)) (PW001404); phospholipid biosynthesis (CL(19:0cycv8c/17:0cycw7c/17:0cycw7c/14:0)) (PW001405); phospholipid biosynthesis (CL(19:0cycv8c/17:0cycw7c/17:0cycw7c/19:0cycv8c)) (PW001406); phospholipid biosynthesis (CL(19:0cycv8c/17:0cycw7c/19:0cycv8c/14:0)) (PW001407); phospholipid biosynthesis (CL(19:0cycv8c/17:0cycw7c/19:0cycv8c/17:0cycw7c)) (PW001408); phospholipid biosynthesis (CL(19:0cycv8c/18:1(9Z)/14:0/14:0)) (PW001414); phospholipid biosynthesis (CL(19:0cycv8c/18:1(9Z)/14:0/18:1(9Z))) (PW001415); phospholipid biosynthesis (CL(19:0cycv8c/18:1(9Z)/14:0/19:0cycv8c)) (PW001420); phospholipid biosynthesis (CL(19:0cycv8c/18:1(9Z)/17:0cycw7c/17:0cycw7c)) (PW001422); phospholipid biosynthesis (CL(19:0cycv8c/18:1(9Z)/17:0cycw7c/18:1(9Z))) (PW001423); phospholipid biosynthesis (CL(19:0cycv8c/18:1(9Z)/18:1(9Z)/14:0)) (PW001424); phospholipid biosynthesis (CL(19:0cycv8c/18:1(9Z)/18:1(9Z)/17:0cycw7c)) (PW001426); phospholipid biosynthesis (CL(19:0cycv8c/18:1(9Z)/19:0cycv8c/14:0)) (PW001428); phospholipid biosynthesis (CL(19:0cycv8c/19:0cycv8c/14:0/14:0)) (PW001432); phospholipid biosynthesis (CL(19:0cycv8c/19:0cycv8c/14:0/15:0cyclo)) (PW001433); phospholipid biosynthesis (CL(19:0cycv8c/19:0cycv8c/14:0/16:0)) (PW001434); phospholipid biosynthesis (CL(19:0cycv8c/19:0cycv8c/14:0/16:1(9Z))) (PW001435); phospholipid biosynthesis (CL(19:0cycv8c/19:0cycv8c/14:0/17:0cycw7c)) (PW001436); phospholipid biosynthesis (CL(19:0cycv8c/19:0cycv8c/14:0/18:1(9Z))) (PW001438); phospholipid biosynthesis (CL(19:0cycv8c/19:0cycv8c/14:0/19:0cycv8c)) (PW001443)

Protein: CDP-diacylglycerol--glycerol-3-phosphate 3-phosphatidyltransferase (pgsA, b1912, UniProt P0ABF8); also called Phosphatidylglycerophosphate synthase, PGP synthase (part 1 of 3)